Organism: Prochlorococcus marinus (strain NATL1A)

Member: 1,4-dihydroxy-2-naphthoyl-CoA hydrolase, gene NATL1_02481, UniProt A2C002, EC 3.1.2.28
  1,4-dihydroxy-2-naphthoyl-CoA + H2O = 1,4-dihydroxy-2-naphthoate + CoA + H(+) [RHEA:26309]
  Evidence for the pathway: by sequence model
Member: 2-succinyl-5-enolpyruvyl-6-hydroxy-3-cyclohexene-1-carboxylate synthase, gene menD (NATL1_06631), UniProt A2C165, EC 2.2.1.9
  isochorismate + 2-oxoglutarate + H(+) = 5-enolpyruvoyl-6-hydroxy-2-succinyl-cyclohex-3-ene-1-carboxylate + CO2 [RHEA:25593]
  Cofactors: Mg(2+), Mn(2+), thiamine diphosphate
  Function: Catalyzes the thiamine diphosphate-dependent decarboxylation of 2-oxoglutarate and the subsequent addition of the resulting succinic semialdehyde-thiamine pyrophosphate anion to isochorismate to yield 2-succinyl-5-enolpyruvyl-6-hydroxy-3-cyclohexene-1-carboxylate (SEPHCHC).
  Evidence for the pathway: by sequence model

Pathway: phylloquinone biosynthesis (cofactor biosynthesis) in Prochlorococcus marinus (strain NATL1A).
